A KEGG ortholog group

## Functional classification
- KEGG Orthology (KO) > Brite Hierarchies > Protein families: signaling and cellular processes > CD molecules
- CD molecules > Proteins

The ortholog described above: triggering receptor expressed on myeloid cells 1
KEGG ortholog K14362
Symbol: TREM1, CD354

## Genes in model organisms
- Homo sapiens (human): TREM1
- Mus musculus (house mouse): Trem1
- Rattus norvegicus (rat): Trem1

## References
- Bouchon A et al. Cutting edge: inflammatory responses can be triggered by TREM-1, a novel receptor expressed on neutrophils and monocytes. J Immunol 164:4991-5 (2000) doi:10.4049/jimmunol.164.10.4991
